# 20S proteasome
Organism: Saccharomyces cerevisiae S288C
Source: CYC2008 curated catalogue

Subunits:
- PRE1
- PRE10
- PRE2
- PRE3
- PRE4
- PRE5
- PRE6
- PRE7
- PRE8
- PRE9
- PUP1
- PUP2
- PUP3
- SCL1

Method: Co-crystal Structure
References: PMID 9087403